SSQ1 (SGD:S000004361)
Organism: Saccharomyces cerevisiae S288C
Type: Gene Ontology causal activity model

Annotated activities:
- SSQ1 has ATP hydrolysis activity [direct assay: PMID 12756240]
- SSQ1 acts in intracellular iron ion homeostasis [mutant phenotype: PMID 9660806]
- SSQ1 acts in iron-sulfur cluster assembly [mutant phenotype: PMID 11171977, PMID 9813017]
- SSQ1 acts in [2Fe-2S] cluster assembly (occurs in mitochondrion; input YAH1) [mutant phenotype: PMID 11273703]
- SSQ1 has obsolete unfolded protein binding [direct assay: PMID 11601843]
Other statements:
- SSQ1 (located in mitochondrial matrix) [direct assay: PMID 8707841]
- SSQ1 (located in mitochondrion) [high throughput direct assay: PMID 24769239]